MNXR200954: reaction in the MetaNetX namespace

Reaction: N(6)-methyl-ATP (MNXM1129312) + H2O (WATER) = diphosphate (MNXM11) + H(+) (MNXM1) + N(6)-methyl-AMP (MNXM2259)
Mass and charge balanced.
Compounds:
- N(6)-methyl-ATP (MNXM1129312; chebi:172873), C11H14N5O13P3, charge -4, SMILES CNC1=NC=NC2=C1N=CN2[C@@H]1O[C@H](COP(=O)([O-])OP(=O)([O-])OP(=O)([O-])[O-])[C@@H](O)[C@H]1O
- H2O (WATER; mnx:WATER), H2O, charge 0, SMILES [H]O[H]
- diphosphate (MNXM11; chebi:33019), HO7P2, charge -3, SMILES [H]OP(=O)([O-])OP(=O)([O-])[O-]
- H(+) (MNXM1; mnx:PROTON), H, charge 1, SMILES [H+]
- N(6)-methyl-AMP (MNXM2259; chebi:144842), C11H14N5O7P, charge -2, SMILES CNC1=NC=NC2=C1N=CN2[C@@H]1O[C@H](COP(=O)([O-])[O-])[C@@H](O)[C@H]1O

The same reaction in each source database:
- Rhea 67608: N(6)-methyl-ATP + H2O = N(6)-methyl-AMP + diphosphate + H(+)
